Regulon: LldR regulon
Species: Xanthobacter autotrophicus Py2
Database: RegPrecise 3
Biological process: Lactate utilization
Effector: L-lactate
Regulator family: GntR/Others
Regulator locus tag: Xaut_4351
Regulog: LldR - Rhizobiales
Regulator type: Transcription factor
Regulation mode: repressor
Size: 2 genes in 2 operons
Method: comparative genomics reconstruction; positions are relative to the first gene's start codon

Regulated operons:
Operon lldR
  Site: TCGGTAAAATACTTTGACCAT at -129 (score 5.6)
  lldR (Xaut_4351): Lactate-responsive regulator LldR, GntR family
Operon lldP
  Site: ATGGTCAAAGTATTTTACCGA at -206 (score 5.1)
  lldP (Xaut_4350): L-lactate permease
